Pathway: riboflavin biosynthesis
Organism: Helicobacter pylori (strain DSM 105292 / G27)

Class: Cofactor biosynthesis

Sub-pathway: riboflavin from 2-hydroxy-3-oxobutyl phosphate and 5-amino-6-(D-ribitylamino)uracil
Step 1 of 2: 6,7-dimethyl-8-ribityllumazine synthase, gene ribH (HPG27_2), UniProt B5Z6D8, EC 2.5.1.78
  (2S)-2-hydroxy-3-oxobutyl phosphate + 5-amino-6-(D-ribitylamino)uracil = 6,7-dimethyl-8-(1-D-ribityl)lumazine + phosphate + 2 H2O + H(+) [RHEA:26152]
  Evidence for the pathway: by sequence model
